A compound

Properties:
Formula: C27H21NO12
Exact mass: 551.1064
Mol weight: 551.45

Classification:
Lipids > PK  Polyketides > PK13 Aromatic polyketides > PK1312 Other aromatic polyketides

This compound is 11-O-Demethylpradimicinone II.
KEGG compound C06778
Also called: Benamicin C

Cross-references:
PubChem: 8998
ChEBI: 722
KNApSAcK: C00017044
NIKKAJI: J534.405K
